Candidate Homo sapiens genes, from OCR of the figure and alias matching: TLR4, NLRP3, CASP1, GSDMD, IL16
Candidate Mus musculus genes, from OCR of the figure and alias matching: Nlrp3, Casp1, Gsdmd, Il16, Dh

Caption: Mechanisms of ED-71 inhibiting NLRP3 inflammasome-dependent pyroptosis in HGFs.
Paper: Eldecalcitol Inhibits LPS-Induced NLRP3 Inflammasome-Dependent Pyroptosis in Human Gingival Fibroblasts by Activating the Nrf2/HO-1 Signaling Pathway. Cancan Huang, et al. Drug Des Devel Ther. 2020;14:4901-4913. PMC7671541, F6
Pathway figure: ED-71 inhibiting NLRP3 inflammasome-dependent pyroptosis in HGFs
